Cmya5 (MGI:MGI:1923719)
Organism: Mus musculus
Type: Gene Ontology causal activity model

Annotated activities:
- Cmya5 has identical protein binding; input Cmya5 [physical interaction: PMID 14688250]
- Cmya5 acts causally upstream of or within negative regulation of calcineurin-NFAT signaling cascade [genetic interaction: PMID 21427212]
- Cmya5 acts causally upstream of or within regulation of skeletal muscle adaptation [genetic interaction: PMID 21427212]
- Cmya5 has protein binding; input Actn2 [physical interaction: PMID 16407236]
- Cmya5 has protein binding; input Dtnbp1 [physical interaction: PMID 14688250]
- Cmya5 has protein binding; input Dmd [physical interaction: PMID 18252718]
- Cmya5 has protein binding; input Ppp3ca [physical interaction: PMID 21427212]
- Cmya5 has protein phosphatase inhibitor activity; input Ppp3ca [direct assay: PMID 21427212]
Other statements:
- Cmya5 (located in costamere (part of cardiac muscle cell; part of heart)) [direct assay: PMID 16407236]
- Cmya5 (located in costamere (part of hindlimb musculature)) [direct assay: PMID 18252718]